GDE1 (SGD:S000006031)
Organism: Saccharomyces cerevisiae S288C
Type: Gene Ontology causal activity model

Annotated activities:
- GDE1 has glycerophosphocholine phosphodiesterase activity [mutant phenotype: PMID 16141200]
- GDE1 acts in glycerophospholipid catabolic process [mutant phenotype: PMID 16141200]
Other statements:
- GDE1 (located in cytoplasm) [high throughput direct assay: PMID 14562095]